SynGO synapse annotation of Chrna7
Organism: Rattus norvegicus
Type: Gene Ontology causal activity model
Rationale: presynaptic immuno gold labeling of nAChR alpha 7 in HC. Experimental description: Postembedding immunogold labeling for electron microscopy. Freeze- substituted tissue was used to preserve greater immunoreactivity of the tissue and achieve maximum staining intensity. Three adult (all 22 months old) CFHB male rats were anesthetized with Sagatal and per- fused through the heart with 50 ml of 0.9% saline followed by 250 ml 0.1 M phosphate buffer, pH 7.4, containing 4% paraformaldehyde, 0.05% glutaraldehyde, and 0.2% picric acid (Somogyi and Takagi, 1982). Hip- pocampus was dissected immediately, and

Annotated activities:
1. activity of Chrna7 [electron microscopy, immunodetection assay: PMID 11588172]
   occurs in: presynaptic membrane (part of hippocampal formation) [PMID 11588172]

Gene products: Chrna7